RHEA:39603: (3R)-hydroxy-(12Z,15Z,18Z,21Z,24Z,27Z)-triacontahexaenoyl-CoA = (2E,12Z,15Z,18Z,21Z,24Z,27Z)-triacontaheptaenoyl-CoA + H2O

Participants:
- (3R)-hydroxy-(12Z,15Z,18Z,21Z,24Z,27Z)-triacontahexaenoyl-CoA [(3R,12Z,15Z,18Z,21Z,24Z,27Z)-3-hydroxytriacontahexaenoyl-CoA(4−)]: CHEBI:76496; formula C51H78N7O18P3S, charge -4; SMILES CC/C=C\C/C=C\C/C=C\C/C=C\C/C=C\C/C=C\CCCCCCCC[C@@H](O)CC(=O)SCCNC(=O)CCNC(=O)[C@H](O)C(C)(C)COP(=O)([O-])OP(=O)([O-])OC[C@H]1O[C@@H](n2cnc3c(N)ncnc32)[C@H](O)[C@@H]1OP(=O)([O-])[O-]
- (2E,12Z,15Z,18Z,21Z,24Z,27Z)-triacontaheptaenoyl-CoA [(2E,12Z,15Z,18Z,21Z,24Z,27Z)-triacontaheptaenoyl-CoA(4−)]: CHEBI:76497; formula C51H76N7O17P3S, charge -4; SMILES CC/C=C\C/C=C\C/C=C\C/C=C\C/C=C\C/C=C\CCCCCCCC/C=C/C(=O)SCCNC(=O)CCNC(=O)[C@H](O)C(C)(C)COP(=O)([O-])OP(=O)([O-])OC[C@H]1O[C@@H](n2cnc3c(N)ncnc32)[C@H](O)[C@@H]1OP(=O)([O-])[O-]
- H2O [water]: CHEBI:15377; formula H2O, charge 0; SMILES O
Reaction SMILES (left to right): CC/C=C\C/C=C\C/C=C\C/C=C\C/C=C\C/C=C\CCCCCCCC[C@@H](O)CC(=O)SCCNC(=O)CCNC(=O)[C@H](O)C(C)(C)COP(=O)([O-])OP(=O)([O-])OC[C@H]1O[C@@H](N2C=NC3=C2N=CN=C3N)[C@H](O)[C@@H]1OP(=O)([O-])[O-]>>CC/C=C\C/C=C\C/C=C\C/C=C\C/C=C\C/C=C\CCCCCCCC/C=C/C(=O)SCCNC(=O)CCNC(=O)[C@H](O)C(C)(C)COP(=O)([O-])OP(=O)([O-])OC[C@H]1O[C@@H](N2C=NC3=C2N=CN=C3N)[C@H](O)[C@@H]1OP(=O)([O-])[O-].[H]O[H]
Status: approved, chemically balanced.
Gene Ontology function: GO:0080023 (2E)-enoyl-CoA hydratase activity
Specific form of: a (3R)-3-hydroxyacyl-CoA = a (2E)-enoyl-CoA + H2O (RHEA:26526)

Literature: PMID:18554506
